EC 3.4.14.1: dipeptidyl-peptidase I (BRENDA) (part 2 of 3)
Reaction: Release of an N-terminal dipeptide, Xaa-Yaa-/-Zaa-, except when Xaa is Arg or Lys, or Yaa or Zaa is Pro
Application in Homo sapiens: analysis (application of substrate beta-(2-thienyl)Ala-beta-(7-methoxycoumarin-4-yl)Ala-Ser-Gly-Tyr(3-NO2) for detection of cathepsin C activity in various cell lysates, urine and bronchoalveolar lavage fluid samples) [Legowska 2016]; medicine (assay for enzymic activity in urinary samples to diagnose for Papillon-Lefevre syndrome PLS, which is caused by mutations in both alleles of the cathepsin C. The absence of active CatC and its proform in the urine is a strong and reliable indicator for PLS and useful in the early diagnosis of PLS. In contrast, 100% of urine samples from control subjects of any age and gender contained measurable amounts of active CatC. Nonsense, frameshift and missense mutations all result in a total absence of CatC or CatC fragments in the urine of PLS patients) [Hamon 2016a]
Names used in Homo sapiens: dipeptidyl peptidase I [Bondebjerg 2005, Schneck 2008, Latajka 2008]; hDPPI [Bondebjerg 2005]; cathepsin J [Berdowska 2004]; DPP I [Vojdani 2004]; CTSC [de Haar 2006, Kurban 2009, Rebernik 2019]; DPPI [Pham 2004]; CATC [Lautwein 2004, Hamon 2016a]; DPP-I [Hsiung 2005]; cathepsin C [Schneck 2008, Noack 2008, Latajka 2008, Guay 2009, Li 2009, Kurban 2009]; Cat C [Guay 2009, Li 2009]

Protein in Rattus norvegicus: studied in [Mainferme 1985, Kominami 1982, Wakamatsu 1982, Callahan 1972, Huisman 1974, McDonald 1974, Alba 1995, McDonald 1972, Calam 1972, Huang 1972, De Lumen 1972, McDonald 1969a, McDonald 1966, McDonald 1969b, Yuan 2006, Cheng 2005, Hirasaka 2008, Suban 2012]; multiple forms: cathepsin CI, CII, and CIII are immunologically closely related if not identical [Matsuda 1974]; Ctsc (P80067) [Chu 2017]
Natural substrates and products in Rattus norvegicus: the enzyme is involved in lysosomal protein degradation [Huisman 1974]; cathepsin C may stimulate the sorting to the lysosome, at least in part, contributing to the degradation of intestinal alkaline phosphatase in Caco-2 cells, the propeptide of cathepsin C interacts with heat shock cognate protein 70 which is required for a step in chaperone-mediated lysosomal protein degradation [Hirasaka 2008]
Substrates and products in Rattus norvegicus: Gly-Arg-2-naphthylamide + H2O -> Gly-Arg + 2-naphthylamine [Kominami 1982, Wakamatsu 1982, McDonald 1972]; inability to remove dipeptides with an N-terminal Arg or Lys, and inability to cleave the bond on either side of Pro [Callahan 1972, McDonald 1972]; alpha-Asp-Arg-2-naphthylamide + H2O -> alpha-Asp-Arg + 2-naphthylamine [McDonald 1974]; alpha-D-Asp1-angiotensin II + H2O -> ? (low reaction rate) [McDonald 1974]; Asn1-angiotensin II + H2O -> ? [McDonald 1974]; beta-Asp1-angiotensin II + H2O -> ? (low reaction rate) [McDonald 1974]; Ile5-angiotensin II + H2O -> ? [McDonald 1974]; beta-corticotropin + H2O -> Ser-Tyr + Ser-Met + Glu-His + Phe-Arg + Trp-Gly (succesive removal of dipeptides from the NH2 terminus) [McDonald 1972]; tetracosactrin + H2O -> ? [Calam 1972]; Ala-Arg-NH2 + H2O -> Ala-Arg + NH3 [Huang 1972]; Ala-Leu-NH2 + H2O -> Ala-Leu + NH3 [Huang 1972]; Ala-Tyr-NH2 + H2O -> Ala-Tyr + NH3 [Huang 1972]; Gly-Ala-NH2 + H2O -> Gly-Ala + NH3 [Huang 1972]; Gly-Gly-Phe-NH2 + H2O -> Gly-Gly + Phe-NH2 [Huang 1972]; Gly-L-Phe-NH2 + H2O -> Gly-L-Phe + NH3 [Huang 1972, McDonald 1966]; Gly-L-Tyr-NH2 + H2O -> Gly-L-Tyr + NH3 [Huang 1972]; Gly-Leu-NH2 + H2O -> Gly-Leu + NH3 [Huang 1972]; Gly-Tyr-Gly + H2O -> Gly-Tyr + Gly [Huang 1972]; His-Leu-NH2 + H2O -> His-Leu + NH3 [Huang 1972]; His-Tyr-NH2 + H2O -> His-Tyr + NH3 [Huang 1972]; Ile-Leu-NH2 + H2O -> Ile-Leu + NH3 [Huang 1972]; Leu-Tyr-NH2 + H2O -> Leu-Tyr + NH3 [Huang 1972]; Lys-Gly-NH2 + H2O -> Lys-Gly + NH3 [Huang 1972]; the most favorable substrates are tripeptides or dipeptide amides that have as the NH2-terminal group a small residue and that have the aliphatic residue leucine at the penultimate position [Huang 1972]; Pro-Leu-NH2 + H2O -> Pro-Leu + NH3 [Huang 1972]; Pro-Phe-NH2 + H2O -> Pro-Phe + NH3 [Huang 1972]; Ser-Leu-NH2 + H2O -> Ser-Leu + NH3 [Huang 1972]; Ser-Tyr-NH2 + H2O -> Ser + Tyr + NH3 [Huang 1972]; Thr-Leu-NH2 + H2O -> Thr-Leu + NH3 [Huang 1972]; Val-Leu-NH2 + H2O -> Val-Leu + NH3 [Huang 1972]; glucagon + H2O -> His-Ser + Thr-Phe + Thr-Ser + Asp-Tyr + Ser-Lys + Tyr-Leu + Asp-Ser + ? (product: further degradation of the hormone is prevented by the appearance of the NH2-terminal Arg) [McDonald 1969a]; His-Ser-2-naphthylamide + H2O -> His-Ser + 2-naphthylamine [McDonald 1969a]; secretin + H2O -> His-Ser + Asp-Gly + Thr-Phe + Thr-Ser + Glu-Leu + Ser-Arg + Leu-Arg + Asp-Ser + Ala-Arg + Leu-Gln + ? (product: further degradation of the hormone is prevented by the appearance of the NH2-terminal Arg) [McDonald 1969a]
Substrates and products in Rattus norvegicus: Gly-Phe-p-nitroanilide + H2O -> Gly-Phe + p-nitroaniline [McDonald 1966]; beta-corticotropin + H2O -> Ser-Tyr + Ser-Met + Glu-His + Phe-Arg + Trp-Gly [McDonald 1969b]; Insulin B-chain + H2O -> ? (bovine, oxidized) [McDonald 1969b]; thyroglobulin + H2O -> ? (product: enzyme removes up to 12 amino acids from the N-terminus of porcine thyroglobulin, including a dipeptide with thyroxin on position 5. The newly formed N-terminus, Arg-Pro-, is not hydrolysed further) [Suban 2012]
Metals and ions in Rattus norvegicus: Cl- (required) [Huisman 1974, McDonald 1969a, McDonald 1966]; Br- (absolute requirement for halide ions, 10 mM Cl- or Br- required) [Huang 1972]; Cl- (absolute requirement for halide ions, 10 mM Cl- or Br- required) [Huang 1972]; Br- (absolute requirement for halide ions, the efficacy in decreasing order: Cl-, Br-, I-, F-) [McDonald 1969b]; Cl- (absolute requirement for halide ions, the efficacy in decreasing order: Cl-, Br-, I-, F-) [McDonald 1969b]; F- (absolute requirement for halide ions, the efficacy in decreasing order: Cl-, Br-, I-, F-) [McDonald 1969b]; I- (absolute requirement for halide ions, the efficacy in decreasing order: Cl-, Br-, I-, F-) [McDonald 1969b]
Activators (+) in Rattus norvegicus: beta-mercaptoethylamine (SH compound required, efficient activator at 25 mM) [Huang 1972]; Cys (L-Cys, SH compound required, efficient activator at 25 mM) [Huang 1972]; dithioerythritol (SH compound required, efficient activator at 25 mM) [Huang 1972]; DL-homocysteine (SH compound required, efficient activator at 25 mM) [Huang 1972]; GSH (SH compound required, efficient activator at 25 mM) [Huang 1972]; mercaptoethanol (SH compound required, efficient activator at 25 mM) [Huang 1972]; sulfhydryl activators (required) [McDonald 1969a]; Cys (activates) [McDonald 1966]; mercaptoethylamine (activates) [McDonald 1966]
Inhibitors (-) in Rattus norvegicus: proteinase inhibitor purified from rat liver, organ distribution of the inhibitor [Kominami 1982]; proteinase inhibitors from rat serum and liver [Wakamatsu 1982]; antipain [Huisman 1974]; leupeptin [Huisman 1974]; not inhibited by Triton X-100 [Alba 1995]; sodium deoxycholate [Alba 1995]; iodoacetamide [Huang 1972]; glucagon (competitive inhibition of His-Ser-2-naphthylamide hydrolysis) [McDonald 1969a]; Gly-Phe-NH2 (competitive inhibition of His-Ser-2-naphthylamide hydrolysis) [McDonald 1969a]; FY01 (FY01 is a selective reagent for DPPI and can efficiently label its target in an activity-dependent manner in both crude tissue extracts and intact cells) [Yuan 2006]; Gly-Phe-CHN2 (presence down-regulates mast cell intracellular DPPI and chymase activities. Inhibitor Gly-Phe-CHN2 also inhibits the LTB4-activated neutrophils and neutrophil-elastase activities) [Chu 2017]
KM in Rattus norvegicus: 0.31 mM for alpha-Asp-Arg-2-naphthylamide [McDonald 1974]; 0.34 mM for Ile5-angiotensin II [McDonald 1974]; 0.44 mM for Asn1-angiotensin II [McDonald 1974]; 2.5 mM for Val-Leu-NH2 [Huang 1972]; 6 mM for Gly-Tyr-NH2 [Huang 1972]; 0.022 mM for His-Ser-2-naphthylamide [McDonald 1969a]; 0.027 mM for glucagon (removal of His-Ser) [McDonald 1969a]
kcat in Rattus norvegicus: 87 s-1 for Asn1-angiotensin II (removal of the first dipeptide) [McDonald 1974]; 87 s-1 for Ile5-angiotensin II (removal of the first dipeptide) [McDonald 1974]; 81 s-1 for glucagon (removal of His-Ser) [McDonald 1969a]; 116 s-1 for His-Ser-2-naphthylamide [McDonald 1969a]
Specific activity in Rattus norvegicus: 91.6 µmol/min/mg [Huang 1972]
Localisation in Rattus norvegicus: lysosome [Kominami 1982, Wakamatsu 1982, Huisman 1974, Matsuda 1974, Hirasaka 2008]
Source tissue in Rattus norvegicus: hepatocyte [Mainferme 1985]; McA-RH7777 cell [Mainferme 1985]; liver [Kominami 1982, Wakamatsu 1982, Huisman 1974, Matsuda 1974, McDonald 1974, McDonald 1972, Calam 1972, Huang 1972, McDonald 1969a, McDonald 1969b, Yuan 2006, Hirasaka 2008]; brain [Alba 1995]; spleen [McDonald 1972, Calam 1972, McDonald 1966, McDonald 1969b]; lung [De Lumen 1972]; esophageal adenocarcinoma cell (gene for cathepsin C is upregulated compared to Barrett's esophagus) [Cheng 2005]; esophagus (epithelium from normal control Barrett's esophagus) [Cheng 2005]; culture fluid (secretion of active enzyme is stimulated by thyrotropin, insulin, and/or somatostatin) [Suban 2012]; FRTL-5 cell [Suban 2012]
Post-translational modification in Rattus norvegicus: side-chain modification (glycoprotein with mannose 6-phosphate residues) [Mainferme 1985]
Molecular weight in Rattus norvegicus: 150000 Da (gel filtration) [Matsuda 1974]
pH optimum in Rattus norvegicus: 5-6 (Asn1-angiotensin II or Ile5-angiotensin II as substrate) [McDonald 1974]; insolubilization has no effect on the pH-optimum [Calam 1972]; 7.2-7.8 [Huang 1972]; 5.2 (His-Ser-beta-naphthylamide as substrate) [McDonald 1969a]; 6.3 (removal of His-Ser from glucagon) [McDonald 1969a]
pH stability in Rattus norvegicus: 5 (90 min, about 10% loss of activity) [Matsuda 1974]; 8 (90 min, about 75% loss of activity) [Matsuda 1974]
Storage in Rattus norvegicus: -15°C, stable [Matsuda 1974]
Cloning in Rattus norvegicus: cathepsin C propeptide-green fluorescence protein chimera protein is expressed in Caco-2 cells, overexpression of cathepsin C propeptide does not affect cathepsin C activity in Caco-2 cells because the propeptide itself does not have the catalytic domain of cathepsin C [Hirasaka 2008]
Application in Rattus norvegicus: analysis (use in peptide sequence studies) [Callahan 1972]; medicine (study of expression and activity levels of DPPI and its association with rheumatoid arthritis progress in a collagen-induced arthritis rat-model. Increased DPPI activities in synovial fluids, serum, and bone-marrow homogenates of collagen-induced arthritis rats are associated with rheumatoid arthritis severities progress. MMP2/9 expressions in synovial fluids and bone-marrow show different patterns. High DPPI activities are associated with granulocytes differentiations in-vivo in blood of collagen-induced arthritis rats. In-vitro cell models, DPPI up-regulates the proliferation of primary bone-marrow granulocytes of normal rats, but inhibits that of collagen-induced arthritis rats. DPPI up-regulates and presence of inhibitor Gly-Phe-CHN2 down-regulates mast cell intracellular DPPI and chymase activities. Inhibitor Gly-Phe-CHN2 also inhibits the LTB4-activated neutrophils and neutrophil-elastase activities) [Chu 2017]
Names used in Rattus norvegicus: dipeptidyl peptidase I/cathepsin C [Yuan 2006]; DPPI [Yuan 2006, Chu 2017]; cathepsin C [Hirasaka 2008, Suban 2012]; cathepsin J [Hirasaka 2008]; dipeptidyl peptidase I [Hirasaka 2008]; CATC [Suban 2012]

Protein in Bos taurus: studied in [Isemura 1987, Hutchinson 1987, Rohrlich 1985, Nicklin 1984, Lindley 1972, Metrione 1966, Voynick 1968, Keilova 1975, Metrione 1975, McDonald 1972, Calam 1972, McDonald 1969b]; CTSC (Q3ZCJ8) [Makowski 2015]
Substrates and products in Bos taurus: Gly-Arg-p-nitroanilide + H2O -> Gly-Arg + p-nitroaniline [Hutchinson 1987]; Met-enkephalin + H2O -> Tyr-Gly + Gly-Phe-Met (product: further degradation of Gly-Phe-Met to Gly-Phe + Met) [Hutchinson 1987]; no activity with peptides involving Pro as the third residue [Lindley 1972]; 4 Gly-L-Phe-NH2 + 4 H2O -> Gly-Phe-Gly-Phe-Gly-Phe-Gly-Phe-NH2 + 3 NH3 (transamidatin) [Metrione 1966]; Gly-L-Phe-NH2 + H2O -> Gly-L-Phe + NH3 [Metrione 1966]; Gly-L-Trp-NH2 + H2O -> Gly-L-Trp + NH3 [Metrione 1966]; Gly-L-Tyr-NH2 + H2O -> Gly-L-Tyr + NH3 [Metrione 1966]; L-His-L-Phe-NH2 + H2O -> L-His-L-Phe + NH3 [Metrione 1966]; L-His-L-Tyr-NH2 + H2O -> L-His-L-Tyr + NH3 [Metrione 1966]; Gly-(beta-phenyl)-L-lactic acid methyl ester + H2O -> Gly-(beta-phenyl)-L-lactic acid + methanol [Voynick 1968]; Gly-Gly-ethyl ester + H2O -> Gly-Gly + ethanol [Voynick 1968]; Gly-Leu-ethyl ester + H2O -> Gly-Leu + ethanol [Voynick 1968]; Gly-Phe-ethyl ester + H2O -> Gly-Phe + ethanol [Voynick 1968]; Gly-Phe-methyl ester + H2O -> Gly-Phe + methanol [Voynick 1968]; Gly-Trp-methyl ester + H2O -> Gly-Trp + methanol [Voynick 1968]; Gly-Tyr-ethyl ester + H2O -> Gly-Tyr + ethanol [Voynick 1968]; sarcosyl-Phe-ethyl ester + H2O -> sarcosyl-Phe + ethanol [Voynick 1968]; Ala-Ala-2-naphthylamide + H2O -> Ala-Ala + 2-naphthylamine [McDonald 1972]; Ala-Arg-2-naphthylamide + H2O -> Ala-Arg + 2-naphthylamine [McDonald 1972]; beta-corticotropin + H2O -> Ser-Tyr + Ser-Met + Glu-His + Phe-Arg + Trp-Gly (succesive removal of dipeptides from the NH2 terminus) [McDonald 1972]; Glu-His-2-naphthylamide + H2O -> Glu-His + 2-naphthylamine [McDonald 1972]; Gly-Phe-2-naphthylamide + H2O -> Gly-Phe + 2-naphthylamine [McDonald 1972]; Gly-Trp-2-naphthylamide + H2O -> Gly-Trp + 2-naphthylamine [McDonald 1972]; inability to remove dipeptides with an N-terminal Arg or Lys, and inability to cleave the bond on either side of Pro [McDonald 1972]; Phe-Arg-2-naphthylamide + H2O -> Phe-Arg + 2-naphthylamine [McDonald 1972]; Pro-Arg-2-naphthylamide + H2O -> Pro-Arg + 2-naphthylamine [McDonald 1972]; Ser-Met-2-naphthylamide + H2O -> Ser-Met + 2-naphthylamine [McDonald 1972]; Ser-Tyr-2-naphthylamide + H2O -> Ser-Tyr + 2-naphthylamine [McDonald 1972]; tetracosactrin + H2O -> ? [Calam 1972]; 4 Gly-L-Phe-NH2 + 4 H2O -> Gly-Phe-Gly-Phe-Gly-Phe-Gly-Phe-NH2 + 3 NH3 (polymerization) [McDonald 1969b]; 5 Gly-Arg-2-naphthylamide + 5 H2O -> (Gly-Arg-)5-2-naphthylamide + 4 2-naphthylamine (polymerization; product: polymers up to (Gly-Arg-)5-2-naphthylamide) [McDonald 1969b]
Substrates and products in Bos taurus: beta-corticotropin + H2O -> Ser-Tyr + Ser-Met + Glu-His + Phe-Arg + Trp-Gly (product: further degradation of corticotropin is prevented by a penultimate prolyl residue) [McDonald 1969b]; Gly-Arg-NH2 + H2O -> ? (polymerization) [McDonald 1969b]; Gly-Gly-Gly + H2O -> Gly-Gly + Gly [McDonald 1969b]; Gly-Trp-NH2 + H2O -> ? (polymerization) [McDonald 1969b]; hexaalanine + H2O -> Ala-Ala [McDonald 1969b]; Insulin B-chain + H2O -> ? (bovine, oxidized) [McDonald 1969b]; Met-Met-Met + H2O -> Met-Met + Met [McDonald 1969b]; pentaalanine + H2O -> Ala-Ala + Ala-Ala-Ala (product: tri-alanine is resistant to further breakdown) [McDonald 1969b]; Phe-Phe-Phe + H2O -> Phe-Phe + Phe [McDonald 1969b]; Ser-His-Ala + H2O -> Ser-His + Ala [McDonald 1969b]; Ser-Met-Glu + H2O -> Ser-Met + Glu [McDonald 1969b]; tetraglycine + H2O -> Gly-Gly [McDonald 1969b]; tetraphenylalanine + H2O -> Phe-Phe [McDonald 1969b]; glycine-L-phenylalanine-p-nitroanilide + H2O -> glycine-L-phenylalanine + p-nitroaniline [Makowski 2015]
Metals and ions in Bos taurus: Cl- [McDonald 1969b]
Activators (+) in Bos taurus: phenol (activates reaction with Gly-Gly-ethyl ester and Gly-Gly-NH2, no effect on reaction with Gly-Phe-NH2) [Metrione 1975]; Pyridine (activates reaction with Gly-Gly-ethyl ester and Gly-Gly-NH2, no effect on reaction with Gly-Phe-NH2) [Metrione 1975]
Inhibitors (-) in Bos taurus: proteinase inhibitor isolated from human whole saliva [Isemura 1987]; purification and characterization of a low molecular mass cysteine proteinase inhibitor from human amniotic fluid [Rohrlich 1985]; cystatin [Nicklin 1984]; enzyme is pseudoirreversibly inhibited by a papain inhibitor, isolated from chicken egg white [Keilova 1975]; 5-aminopentanoic acid ethyl ester [Metrione 1975]; Arg-NH2 (inhibition of the reaction with Gly-Gly-ethyl ester or Gly-L-Phe-NH2) [Metrione 1975]; benzoyl-Arg-NH2 (inhibition of the reaction with Gly-Gly-ethyl ester or Gly-L-Phe-NH2) [Metrione 1975]; beta-Ala-NH2 (inhibition of the reaction with Gly-Gly-ethyl ester or Gly-L-Phe-NH2) [Metrione 1975]; beta-alanine ethyl ester [Metrione 1975]; Butylamine (reaction with Gly-Gly-ethyl ester, Gly-Gly-NH2 or Gly-Phe-NH2) [Metrione 1975]; ethylamine [Metrione 1975]; gamma-aminobutyryl ethyl ester [Metrione 1975]; Glu-alpha-methyl ester (inhibition of the reaction with Gly-Gly-ethyl ester, weak inhibition of reaction with Gly-L-Phe-NH2) [Metrione 1975]; Gly-beta-Ala-NH2 (inhibition of the reaction with Gly-Gly-ethyl ester or Gly-L-Phe-NH2) [Metrione 1975]; Gly-Gly-NH2 (inhibition of the reaction with Gly-Gly-ethyl ester or Gly-L-Phe-NH2) [Metrione 1975]; Gly-NH2 (inhibition of the reaction with Gly-Gly-ethyl ester or Gly-L-Phe-NH2) [Metrione 1975]; glycinamide (reaction with Gly-Gly-ethyl ester, Gly-Gly-NH2 or Gly-Phe-NH2) [Metrione 1975]; glycine ethyl ester [Metrione 1975]; Hexylamine [Metrione 1975]; Leu-NH2 (inhibition of the reaction with Gly-Gly-ethyl ester or Gly-L-Phe-NH2) [Metrione 1975]; Lys-NH2 (inhibition of the reaction with Gly-Gly-ethyl ester, weak inhibition of reaction with Gly-L-Phe-NH2) [Metrione 1975]; methylamine [Metrione 1975]; pentylamine [Metrione 1975]; Phe-NH2 (inhibition of the reaction with Gly-Gly-ethyl ester or Gly-L-Phe-NH2) [Metrione 1975]; Propylamine [Metrione 1975]; Trp-NH2 (inhibition of the reaction with Gly-Gly-ethyl ester or Gly-L-Phe-NH2) [Metrione 1975]; 3-chloro-2-hydroxypropyl (2Z)-2-(2-aminoacetamido)-3-phenylprop-2-enoate [Makowski 2015]; prop-2-en-1-yl 2-(2-amino-3-phenylpropanamido)prop-2-enoate [Makowski 2015]
Ki in Bos taurus: 0.0055 mM for 3-chloro-2-hydroxypropyl (2Z)-2-(2-aminoacetamido)-3-phenylprop-2-enoate (pH 5.0, 37°C) [Makowski 2015]; 0.017 mM for prop-2-en-1-yl 2-(2-amino-3-phenylpropanamido)prop-2-enoate (pH 5.0, 37°C) [Makowski 2015]
KM in Bos taurus: 0.63 mM for Gly-Trp-methyl ester [Voynick 1968]; 1.3 mM for Gly-Phe-methyl ester [Voynick 1968]; 1.5 mM for Gly-Trp-methyl ester [Voynick 1968]; 1.5 mM for Gly-Phe-ethyl ester [Voynick 1968]; 4 mM for Gly-Leu-ethyl ester [Voynick 1968]; 5.3 mM for Gly-Gly-ethyl ester [Voynick 1968]; 19 mM for glycyl-(beta-phenyl)L-lactic acid methyl ester [Voynick 1968]; 61 mM for sarcosyl-Phe-ethyl ester [Voynick 1968]
kcat in Bos taurus: 61 s-1 for Gly-Phe-methyl ester [Voynick 1968]; 74 s-1 for Gly-Gly-ethyl ester [Voynick 1968]; 90 s-1 for Gly-Tyr-ethyl ester [Voynick 1968]; 98 s-1 for Gly-Phe-ethyl ester [Voynick 1968]; 126 s-1 for Gly-Leu-ethyl ester [Voynick 1968]; 157 s-1 for sarcosyl-Phe-ethyl ester [Voynick 1968]; 210 s-1 for glycyl-(beta-phenyl)L-lactic acid methyl ester [Voynick 1968]; 293 s-1 for Gly-Trp-methyl ester [Voynick 1968]
Specific activity in Bos taurus: 18.6 µmol/min/mg [McDonald 1972]
Source tissue in Bos taurus: spleen [Isemura 1987, Hutchinson 1987, Rohrlich 1985, Nicklin 1984, Lindley 1972, Metrione 1966, Voynick 1968, Keilova 1975, Metrione 1975, McDonald 1972, Calam 1972, McDonald 1969b, Makowski 2015]; hypophysis [McDonald 1972]
Post-translational modification in Bos taurus: side-chain modification (glycoprotein) [Metrione 1966]
Molecular weight in Bos taurus: 210000 Da (equilibrium sedimentation) [Metrione 1966]; 100000 Da (gel filtration) [Keilova 1975]
pH optimum in Bos taurus: 4 [McDonald 1972]; insolubilization has no effect on the pH-optimum [Calam 1972]
Thermal stability in Bos taurus: 30 °C (immobilized enzyme, stable up to) [Hutchinson 1987]; 50 °C (soluble enzyme, stable up to) [Hutchinson 1987]
Stability in Bos taurus: 4°C, about 50% loss of activity after 4 days and 5 assay cycles, immobilized enzyme [Hutchinson 1987]
Crystal structure in Bos taurus: molecular modeling of inhibitor docking. Esters of dehydropeptides containing C-terminal (Z)-dehydrophenylalanine and dehydroalanine appear to be moderate or weak inhibitors of cathepsin C, with some of them exhibiting slow-binding behavior. They are rather bind at the surface of the enzyme and are not submersed in its binding cavities [Makowski 2015]
Application in Bos taurus: analysis (use in peptide sequence studies) [Lindley 1972]

Protein in Plasmodium falciparum: studied in [Klemba 2004, Deu 2010]
Natural substrates and products in Plasmodium falciparum: dipeptidyl aminopeptidase I participates in vacuolar hemoglobin degradation, the enzyme is important for asexual proliferation [Klemba 2004]
Substrates and products in Plasmodium falciparum: Gly-Arg-7-amido-4-methylcoumarin + H2O -> Gly-Arg + 7-amino-4-methylcoumarin [Klemba 2004]; Pro-Arg-7-amido-4-methylcoumarin + H2O -> Pro-Arg + 7-amino-4-methylcoumarin [Klemba 2004]; (Pro-Arg)2-Rho + 2 H2O -> rhodamine + 2 Pro-Arg [Deu 2010]
Inhibitors (-) in Plasmodium falciparum: 3-[4-(1-amino-1-cyclopentylethyl)-1H-1,2,3-triazol-1-yl]-1-(2,3,5,6-tetrafluorophenoxy)heptan-2-one [Deu 2010]; 3-[4-(1-amino-2-phenylethyl)-1H-1,2,3-triazol-1-yl]-1-(2,3,5,6-tetrafluorophenoxy)heptan-2-one [Deu 2010]; 3-[4-(1-aminocyclohexyl)-1H-1,2,3-triazol-1-yl]-1-(2,3,5,6-tetrafluorophenoxy)heptan-2-one [Deu 2010]; 3-[4-(1-aminocyclohexyl)-1H-1,2,3-triazol-1-yl]-2-oxoheptyl 2,6-dimethylbenzoate [Deu 2010]; 3-[4-(1-aminoethyl)-1H-1,2,3-triazol-1-yl]-1-(2,3,5,6-tetrafluorophenoxy)heptan-2-one [Deu 2010]; 3-[4-(2-aminopentan-2-yl)-1H-1,2,3-triazol-1-yl]-1-(2,3,5,6-tetrafluorophenoxy)heptan-2-one [Deu 2010]; 3-[4-(2-aminopropan-2-yl)-1H-1,2,3-triazol-1-yl]-1-(2,3,5,6-tetrafluorophenoxy)heptan-2-one [Deu 2010]; 3-[4-(2-methylpyrrolidin-2-yl)-1H-1,2,3-triazol-1-yl]-1-(2,3,5,6-tetrafluorophenoxy)heptan-2-one [Deu 2010]; 3-[4-(3-aminopentan-3-yl)-1H-1,2,3-triazol-1-yl]-1-(2,3,5,6-tetrafluorophenoxy)heptan-2-one [Deu 2010]; 3-[4-(4-aminoheptan-4-yl)-1H-1,2,3-triazol-1-yl]-1-(2,3,5,6-tetrafluorophenoxy)heptan-2-one [Deu 2010]; 3-[4-[(1R)-1-amino-1-cyclopentylethyl]-1H-1,2,3-triazol-1-yl]-1-(2,3,5,6-tetrafluorophenoxy)heptan-2-one [Deu 2010]; 3-[4-[(1S)-1-amino-1-cyclohexylethyl]-1H-1,2,3-triazol-1-yl]-1-(2,3,5,6-tetrafluorophenoxy)heptan-2-one [Deu 2010]; 3-[4-[(1S)-1-amino-1-cyclopentylethyl]-1H-1,2,3-triazol-1-yl]-1-(2,3,5,6-tetrafluorophenoxy)heptan-2-one [Deu 2010]; 3-[4-[4-(methylamino)heptan-4-yl]-1H-1,2,3-triazol-1-yl]-1-(2,3,5,6-tetrafluorophenoxy)heptan-2-one [Deu 2010]; Ala-4(I)Phe-diazomethyl ketone (irreversible inhibitor) [Deu 2010]; SAK2 (peptide vinyl sulfone, covalent inhibitor) [Deu 2010]
IC50 in Plasmodium falciparum: 0.000019 mM for 3-[4-[(1R)-1-amino-1-cyclopentylethyl]-1H-1,2,3-triazol-1-yl]-1-(2,3,5,6-tetrafluorophenoxy)heptan-2-one (determined after 30 min incubation of parasite lysate with 5 nM to 0.1 mM inhibitor, pH not specified in the publication, 25°C) [Deu 2010]; 0.000186 mM for 3-[4-(1-amino-1-cyclopentylethyl)-1H-1,2,3-triazol-1-yl]-1-(2,3,5,6-tetrafluorophenoxy)heptan-2-one (determined after 30 min incubation of parasite lysate with 5 nM to 0.1 mM inhibitor, pH not specified in the publication, 25°C) [Deu 2010]; 0.00041 mM for 3-[4-(3-aminopentan-3-yl)-1H-1,2,3-triazol-1-yl]-1-(2,3,5,6-tetrafluorophenoxy)heptan-2-one (determined after 30 min incubation of parasite lysate with 5 nM to 0.1 mM inhibitor, pH not specified in the publication, 25°C) [Deu 2010]; 0.00041 mM for 3-[4-(2-aminopentan-2-yl)-1H-1,2,3-triazol-1-yl]-1-(2,3,5,6-tetrafluorophenoxy)heptan-2-one (determined after 30 min incubation of parasite lysate with 5 nM to 0.1 mM inhibitor, pH not specified in the publication, 25°C) [Deu 2010]; 0.00042 mM for 3-[4-(2-methylpyrrolidin-2-yl)-1H-1,2,3-triazol-1-yl]-1-(2,3,5,6-tetrafluorophenoxy)heptan-2-one (determined after 30 min incubation of parasite lysate with 5 nM to 0.1 mM inhibitor, pH not specified in the publication, 25°C) [Deu 2010]; 0.00056 mM for 3-[4-(1-aminocyclohexyl)-1H-1,2,3-triazol-1-yl]-1-(2,3,5,6-tetrafluorophenoxy)heptan-2-one (determined after 30 min incubation of parasite lysate with 5 nM to 0.1 mM inhibitor, pH not specified in the publication, 25°C) [Deu 2010]; 0.0007 mM for 3-[4-(1-aminoethyl)-1H-1,2,3-triazol-1-yl]-1-(2,3,5,6-tetrafluorophenoxy)heptan-2-one (determined after 30 min incubation of parasite lysate with 5 nM to 0.1 mM inhibitor, pH not specified in the publication, 25°C) [Deu 2010]; 0.0007 mM for 3-[4-[(1S)-1-amino-1-cyclohexylethyl]-1H-1,2,3-triazol-1-yl]-1-(2,3,5,6-tetrafluorophenoxy)heptan-2-one (determined after 30 min incubation of parasite lysate with 5 nM to 0.1 mM inhibitor, pH not specified in the publication, 25°C) [Deu 2010]; 0.0007 mM for 3-[4-(4-aminoheptan-4-yl)-1H-1,2,3-triazol-1-yl]-1-(2,3,5,6-tetrafluorophenoxy)heptan-2-one (determined after 30 min incubation of parasite lysate with 5 nM to 0.1 mM inhibitor, pH not specified in the publication, 25°C) [Deu 2010]; 0.0011 mM for 3-[4-(2-aminopropan-2-yl)-1H-1,2,3-triazol-1-yl]-1-(2,3,5,6-tetrafluorophenoxy)heptan-2-one (determined after 30 min incubation of parasite lysate with 5 nM to 0.1 mM inhibitor, pH not specified in the publication, 25°C) [Deu 2010]
IC50 in Plasmodium falciparum: 0.0077 mM for 3-[4-[4-(methylamino)heptan-4-yl]-1H-1,2,3-triazol-1-yl]-1-(2,3,5,6-tetrafluorophenoxy)heptan-2-one (determined after 30 min incubation of parasite lysate with 5 nM to 0.1 mM inhibitor, pH not specified in the publication, 25°C) [Deu 2010]; 0.011 mM for 3-[4-(1-aminocyclohexyl)-1H-1,2,3-triazol-1-yl]-2-oxoheptyl 2,6-dimethylbenzoate (determined after 30 min incubation of parasite lysate with 5 nM to 0.1 mM inhibitor, pH not specified in the publication, 25°C) [Deu 2010]; 0.014 mM for 3-[4-[(1S)-1-amino-1-cyclopentylethyl]-1H-1,2,3-triazol-1-yl]-1-(2,3,5,6-tetrafluorophenoxy)heptan-2-one (determined after 30 min incubation of parasite lysate with 5 nM to 0.1 mM inhibitor, pH not specified in the publication, 25°C) [Deu 2010]; 0.074 mM for 3-[4-(1-amino-2-phenylethyl)-1H-1,2,3-triazol-1-yl]-1-(2,3,5,6-tetrafluorophenoxy)heptan-2-one (determined after 30 min incubation of parasite lysate with 5 nM to 0.1 mM inhibitor, pH not specified in the publication, 25°C) [Deu 2010]
Function in Plasmodium falciparum: physiological function (inhibition results in the formation of an immature trophozoite that leads to parasite death) [Deu 2010]
Localisation in Plasmodium falciparum: vacuole (trafficking route for the enzyme through the parasitophorous vacuole to the food vacuole) [Klemba 2004]
Source tissue in Plasmodium falciparum: bloodstream form [Klemba 2004]; trophozoite [Klemba 2004]
Post-translational modification in Plasmodium falciparum: proteolytic modification (the proenzyme has a MW of 77400 Da after signal peptide cleavage) [Klemba 2004]
pH optimum in Plasmodium falciparum: 5.5-6 [Klemba 2004]
Names used in Plasmodium falciparum: dipeptidyl aminopeptidase I [Klemba 2004, Deu 2010]; DPAP1 [Klemba 2004, Deu 2010]

References:
[Isemura 1987] Isemura, S.; Saitoh, E.; Sanada, K. Characterization and amino acid sequence of a new acidic cysteine proteinase inhibitor (cystatin SA) structurally closely related to cystatin S, from human whole saliva (1987), J. Biochem., 102, 693-704.
[Hutchinson 1987] Hutchinson, D.W.; Tunnicliffe, A. The preparation and properties of immobilised dipeptidyl-aminopeptidase I (cathepsin C) (1987), Biochim. Biophys. Acta, 916, 1-4.
[Rohrlich 1985] Rohrlich, S.T.; Levy, H.; Rifkin, D.B. Purification and characterization of a low molecular mass cysteine proteinase inhibitor from human amniotic fluid (1985), Biol. Chem. Hoppe-Seyler, 366, 147-155.
[Mainferme 1985] Mainferme, F.; Wattiaux, R.; von Figura, K. Synthesis, transport and processing of cathepsin C in Morris hepatoma 7777 cells and rat hepatocytes (1985), Eur. J. Biochem., 153, 211-216.
[Nicklin 1984] Nicklin, M.J.H.; Barrett, A.J. Inhibition of cysteine proteinases and dipeptidyl peptidase I by egg-white cystatin (1984), Biochem. J., 223, 245-253.
[Kominami 1982] Kominami, E.; Wakamatsu, N.; Katunuma, N. Purification and characterization of thiol proteinase inhibitor from rat liver (1982), J. Biol. Chem., 257, 14648-14652.
[Wakamatsu 1982] Wakamatsu, N.; Kominami, E.; Katunuma, N. Comparison of properties of thiol proteinase inhibitors from rat serum and liver (1982), J. Biol. Chem., 257, 14653-14656.
[Lindley 1972] Lindley, H. The specificity of dipeptidyl aminopeptidase I (cathepsin C) and its use in peptide sequence studies (1972), Biochem. J., 126, 683-685.
[Callahan 1972] Callahan, P.X.; McDonald, J.K.; Ellis, S. Dipeptidyl aminopeptidase I: application in sequencing of peptides (1972), Fed. Proc., 31, 1105-1113.
[Metrione 1966] Metrione, R.M.; Neves, A.G.; Fruton, J.S. Purification and properties of dipeptidyl transferase (Cathepsin C) (1966), Biochemistry, 5, 1597-1604.
[Voynick 1968] Voynick, I.M.; Fruton, J.S. The specificity of dipeptidyl transferase (1968), Biochemistry, 7, 40-44.
[Keilova 1975] Keilova, H.; Tomasek, V. Inhibition of cathepsin C by papain inhibitor from chicken egg white and by complex of this inhibitor with cathepsin B1 (1975), Collect. Czech. Chem. Commun., 40, 218-224.
[Huisman 1974] Huisman, W.; Lanting, L.; Doddema, H.J.; Bouma, J.M.W.; Gruber, M. Role of individual cathepsins in lysosomal protein digestion as tested by specific inhibitors (1974), Biochim. Biophys. Acta, 370, 297-307.
[Metrione 1975] Metrione, R.M.; MacGeorge, N.L. The mechanism of action of dipeptidyl aminopeptidase. Inhibition by amino acid derivatives and amines; activation by aromatic compounds (1975), Biochemistry, 14, 5249-5252.
[Matsuda 1974] Matsuda, K.; Misaka, E. Studies on cathepsins of rat liver lysosomes. I. Purification and multiple forms (1974), J. Biochem., 76, 639-649.
[McDonald 1974] McDonald, J.K.; Zeitman, B.B.; Callahan, P.X.; Ellis, S. Angiotensinase activity of dipeptidyl aminopeptidase I (cathepsin C) of rat liver (1974), J. Biol. Chem., 249, 234-240.
[Alba 1995] Alba, F.; Arenas, J.C.; Lopez, M.A. Properties of rat brain dipeptidyl aminopeptidases in the presence of detergents (1995), Peptides, 16, 325-329.
[McDonald 1972] McDonald, J.K.; Callahan, P.X.; Ellis, S. Preparation and specificity of dipeptidyl aminopeptidase I (1972), Methods Enzymol., 25B, 272-281.
[Calam 1972] Calam, D.H.; Thomas, H.J. Water-insoluble enzymes for peptide sequencing: dipeptidyl aminopeptidase I (cathepsin C), an enzyme with subunit structure (1972), Biochim. Biophys. Acta, 276, 328-332.
[Huang 1972] Huang, F.L.; Tappel, A.L. Properties of cathepsin C from rat liver (1972), Biochim. Biophys. Acta, 268, 527-538.
[De Lumen 1972] De Lumen, B.O.; Taylor, S.; Urribarri, N.; Tappel, A.L. Subcellular localization of acid hydrolases in rat lungs (1972), Biochim. Biophys. Acta, 268, 597-600.
[McDonald 1969a] McDonald, J.K.; Callahan, P.X.; Zeitman, B.B.; Ellis, S. Inactivation and degradation of glucagon by dipeptidyl aminopeptidase I (cathepsin C) of rat liver (1969), J. Biol. Chem., 244, 6199-6208.
[McDonald 1966] McDonald, J.K.; Reilly, T.J.; Zeitman, B.B.; Ellis, S. Cathepsin C: a chloride-requiring enzyme (1966), Biochem. Biophys. Res. Commun., 24, 771-775.
[McDonald 1969b] McDonald, J.K.; Zeitman, B.B.; Reilly, T.J.; Ellis, S. New observations on the substrate specificity of cathepsin C (dipeptidyl aminopeptidase I). Including the degradation of beta-corticotropin and other peptide hormones (1969), J. Biol. Chem., 244, 2693-2709.
[Bondebjerg 2005] Bondebjerg, J.; Fuglsang, H.; Valeur, K.R.; Kaznelson, D.W.; Hansen, J.A.; Pedersen, R.O.; Krogh, B.O.; Jensen, B.S.; Lauritzen, C.; Petersen, G.; Pedersen, J.; Naerum, L. Novel semicarbazide-derived inhibitors of human dipeptidyl peptidase I (hDPPI) (2005), Bioorg. Med. Chem., 13, 4408-4424.
[Berdowska 2004] Berdowska, I. Cysteine proteases as disease markers (2004), Clin. Chim. Acta, 342, 41-69.
[Vojdani 2004] Vojdani, A.; Bazargan, M.; Vojdani, E.; Samadi, J.; Nourian, A.A.; Eghbalieh, N.; Cooper, E.L. Heat shock protein and gliadin peptide promote development of peptidase antibodies in children with autism and patients with autoimmune disease (2004), Clin. Diagn. Lab. Immunol., 11, 515-524.
[de Haar 2006] de Haar, S.F.; Tigchelaar-Gutter, W.; Everts, V.; Beertsen, W. Structure of the periodontium in cathepsin C-deficient mice (2006), Eur. J. Oral Sci., 114, 171-173.
[Yuan 2006] Yuan, F.; Verhelst, S.H.; Blum, G.; Coussens, L.M.; Bogyo, M. A selective activity-based probe for the papain family cysteine protease dipeptidyl peptidase I/cathepsin C (2006), J. Am. Chem. Soc., 128, 5616-5617.
[Klemba 2004] Klemba, M.; Gluzman, I.; Goldberg, D.E. A Plasmodium falciparum dipeptidyl aminopeptidase I participates in vacuolar hemoglobin degradation (2004), J. Biol. Chem., 279, 43000-43007.
[Pham 2004] Pham, C.T.; Ivanovich, J.L.; Raptis, S.Z.; Zehnbauer, B.; Ley, T.J. Papillon-Lefevre syndrome: correlating the molecular, cellular, and clinical consequences of cathepsin C/dipeptidyl peptidase I deficiency in humans (2004), J. Immunol., 173, 7277-7281.
[Lautwein 2004] Lautwein, A.; Kraus, M.; Reich, M.; Burster, T.; Brandenburg, J.; Overkleeft, H.S.; Schwarz, G.; Kammer, W.; Weber, E.; Kalbacher, H.; Nordheim, A.; Driessen, C. Human B lymphoblastoid cells contain distinct patterns of cathepsin activity in endocytic compartments and regulate MHC class II transport in a cathepsin S-independent manner (2004), J. Leukocyte Biol., 75, 844-855.
[Hsiung 2005] Hsiung, H.M.; Smiley, D.L.; Zhang, X.y.; Zhang, L.; Yan, L.Z.; Craft, L.; heiman, M.L.; Smith, D.P. Potent peptide agonists for human melanocortin 3 and 4 receptors derived from enzymatic cleavages of human beta-MSH(5-22) by dipeptidyl peptidase I and dipeptidyl peptidase IV (2005), Peptides, 26, 1988-1996.
[Cheng 2005] Cheng, P.; Gong, J.; Wang, T.; Chen, J.; Liu, G.S.; Zhang, R. Gene expression in rats with Barretts esophagus and esophageal adenocarcinoma induced by astroduodenoesophageal reflux (2005), World J. Gastroenterol., 11, 5117-5122.
[Schneck 2008] Schneck, J.L.; Villa, J.P.; McDevitt, P.; McQueney, M.S.; Thrall, S.H.; Meek, T.D. Chemical mechanism of a cysteine protease, cathepsin C, as revealed by integration of both steady-state and pre-steady-state solvent kinetic isotope effects (2008), Biochemistry, 47, 8697-8710.
[Noack 2008] Noack, B.; Goergens, H.; Hempel, U.; Fanghaenel, J.; Hoffmann, T.; Ziegler, A.; Schackert, H.K. Cathepsin C gene variants in aggressive periodontitis (2008), J. Dent. Res., 87, 958-963.
[Latajka 2008] Latajka, R.; Jewginski, M.; Makowski, M.; Pawe?czak, M.; Huber, T.; Sewald, N.; Kafarski, P. Pentapeptides containing two dehydrophenylalanine residues-synthesis, structural studies and evaluation of their activity towards cathepsin C (2008), J. Pept. Sci., 14, 1084-1095.
[Hirasaka 2008] Hirasaka, K.; Tokuoka, K.; Nakao, R.; Yamada, C.; Oarada, M.; Imagawa, T.; Ishidoh, K.; Okumura, Y.; Kishi, K.; Nikawa, T. Cathepsin C propeptide interacts with intestinal alkaline phosphatase and heat shock cognate protein 70 in human Caco-2 cells (2008), J. Physiol. Sci., 58, 105-111.
[Guay 2009] Guay, D.; Beaulieu, C.; Truchon, J.F.; Jagadeeswar Reddy, T.; Zamboni, R.; Bayly, C.I.; Methot, N.; Rubin, J.; Ethier, D.; David Percival, M. Design and synthesis of dipeptidyl nitriles as potent, selective, and reversible inhibitors of cathepsin C (2009), Bioorg. Med. Chem. Lett., 19, 5392-5396.
[Li 2009] Li, J.; Petrassi, H.; Tumanut, C.; Masick, B.; Trussell, C.; Harris, J. Substrate optimization for monitoring cathepsin C activity in live cells (2009), Bioorg. Med. Chem., 17, 1064-1070.
[Kurban 2009] Kurban, M.; Wajid, M.; Shimomura, Y.; Bahhady, R.; Kibbi, A.G.; Christiano, A.M. Evidence for a founder mutation in the cathepsin C gene in three families with Papillon-Lefevre syndrome (2009), Dermatology, 219, 289-294.
[Deu 2010] Deu, E.; Leyva, M.; Albrow, V.; Rice, M.; Ellman, J.; Bogyo, M. Functional studies of plasmodium falciparum dipeptidyl aminopeptidase i using small molecule inhibitors and active site probes (2010), Chem. Biol., 17, 808-819.
[Suban 2012] Suban, D.; Zajc, T.; Renko, M.; Turk, B.; Turk, V.; Dolenc, I. Cathepsin C and plasma glutamate carboxypeptidase secreted from Fischer rat thyroid cells liberate thyroxin from the N-terminus of thyroglobulin (2012), Biochimie, 94, 719-726.
[Legowska 2016] Legowska, M.; Hamon, Y.; Wojtysiak, A.; Grzywa, R.; Sie?czyk, M.; Burster, T.; Korkmaz, B.; Lesner, A. Development of the first internally-quenched fluorescent substrates of human cathepsin C The application in the enzyme detection in biological samples (2016), Arch. Biochem. Biophys., 612, 91-102 .
[Chu 2017] Chu, Y.; Guo, Y.; Walls, A.F.; Zhou, X. The regulatory role of dipeptidyl peptidase I on the activation of immune granulocytes (2017), Cell Biol. Int., 41, 1093-1102 .
[Hamon 2016a] Hamon, Y.; Legowska, M.; Fergelot, P.; Dallet-Choisy, S.; Newell, L.; Vanderlynden, L.; Kord Valeshabad, A.; Acrich, K.; Kord, H.; Charalampos, T.; Morice-Picard, F.; Surplice, I.; Zoidakis, J.; David, K.; Vlahou, A.; Ragunatha, S.; Nagy, N.; Farkas, K.; Szell, M.; Goizet, C.; Schacher, B.; Battino, M. Analysis of urinary cathepsin C for diagnosing Papillon-Lefevre syndrome (2016), FEBS J., 283, 498-509 .
[Makowski 2015] Makowski, M.; Lenartowicz, P.; Oszywa, B.; Jewginski, M.; Pawelczak, M.; Kafarski, P. Synthesis of dehydrodipeptide esters and their evaluation as inhibitors of cathepsin C (2015), Med. Chem. Res., 24, 3157-3165 .
[Rebernik 2019] Rebernik, M.; Lenarcic, B.; Novinec, M. The catalytic domain of cathepsin C (dipeptidyl-peptidase I) alone is a fully functional endoprotease (2019), Protein Expr. Purif., 157, 21-27 .